crizotinib
Type: synthetic organic, approved drug

Targets:
- ALK receptor tyrosine kinase [ALK] (inhibitor, inhibition; pIC50 9.0; human; PMID 21812414)
- MET proto-oncogene, receptor tyrosine kinase [MET] (inhibitor, inhibition; pIC50 9.1; human; PMID 21708465)
- MET proto-oncogene, receptor tyrosine kinase [MET] (inhibitor, inhibition; pKi 8.7; human; PMID 21812414)